Causal activity model. Organism: Danio rerio.

1. activity of grna [genetic interaction: PMID 32028681]
   is causally upstream of negative regulation of microglial cell activation [genetic interaction: PMID 32028681]
2. activity of grnb [genetic interaction: PMID 32028681]
   is causally upstream of negative regulation of microglial cell activation [genetic interaction: PMID 32028681]
3. activity of grna [genetic interaction: PMID 32028681]
   is causally upstream of positive regulation of oligodendrocyte differentiation [genetic interaction: PMID 32028681]
4. activity of grnb [genetic interaction: PMID 32028681]
   is causally upstream of positive regulation of oligodendrocyte differentiation [genetic interaction: PMID 32028681]
5. activity of grna [genetic interaction: PMID 32028681]
   is causally upstream of positive regulation of neurogenesis [genetic interaction: PMID 32028681]
6. activity of grnb [genetic interaction: PMID 32028681]
   is causally upstream of positive regulation of neurogenesis [genetic interaction: PMID 32028681]

Gene products: grna, grnb

Model: ZDB-PUB-200208-2